Thermodynamics of the reactions of chorismate mutase (EC 5.4.99.5), NIST TECRDB

chorismate(aq) = prephenate(aq)
  Kast P.; Tewari Y.B.; Wiest O.; Hilvert D.; Houk K.N.; Goldberg R.N.; J. Phys. Chem. B; 101 10976-10982 (1997). Method: calorimetry. Buffer: phosphate and Tris.
  - ΔH -55.5 kJ/mol, T 298.15 K, pH 6.93
  - ΔH -55.4 kJ/mol, T 298.15 K, pH 7.70